Ligand: TNFSF12
Organism: Homo sapiens
Protein name: Tumor necrosis factor ligand superfamily member 12

Receptors in cell-cell communication lists:
- TNFRSF12A (Tumor necrosis factor receptor superfamily member 12A): listed by Baccin 2019 (via LIANA), CellChatDB (via LIANA), CellChatDB v2, CellPhoneDB (via LIANA), CellPhoneDB v5, CellTalkDB, Cellinker (via LIANA), ConnectomeDB2025, EMBRACE (via LIANA), Guide to Pharmacology (via LIANA), HPMR (via LIANA), ICELLNET (via LIANA), ICELLNET v2, LIANA consensus, LRdb, NicheNet v1, NicheNet v2, OmniPath ligrecextra, Qiao 2014, Ramilowski 2015, Raredon 2019, connectomeDB2020, iTALK; TWEAK signalling; secreted signaling; KEGG: hsa04060; Signaling by Tumor necrosis factor; ligand-receptor; Cytokine: TNF; plasma membrane; secreted ligand; literature supported; stimulation; TNF; PMID 11239407, 11728344, 12787562, 12529173, 16189514, 23438059, 16526941, 23750247
- TNFRSF25 (Tumor necrosis factor receptor superfamily member 25): listed by CellPhoneDB (via LIANA), CellPhoneDB v5, CellTalkDB, Cellinker (via LIANA), LIANA consensus, LRdb, NicheNet v1, NicheNet v2, OmniPath ligrecextra, Pavlicev 2017, Qiao 2014, Ramilowski 2015, iTALK; Signaling by Tumor necrosis factor; ligand-receptor; literature supported; PMID 11094155
- CD163 (Scavenger receptor cysteine-rich type 1 protein M130): listed by ConnectomeDB2025, LIANA consensus, NicheNet v1, NicheNet v2, connectomeDB2020; plasma membrane; secreted ligand; predicted; PMID 19473660
- TNFRSF8 (Tumor necrosis factor receptor superfamily member 8): listed by CellTalkDB, LIANA consensus, LRdb, NicheNet v2, OmniPath ligrecextra; PMID 32196115
- TRAF2 (TNF receptor-associated factor 2): listed by NicheNet v1; predicted